Pathway figure: Multifaceted biological functions of leukemic exosomes
Paper: Harnessing the power of exosomes in leukemia: from molecular messengers to clinical applications. Mohammad Amin Ansarian, et al. Discov Oncol. 2025 Dec;16(NA). PMC12579062, F3
Text mining of the figure suggests these Homo sapiens genes: DKK1, EGFR, CCL3, CXCR4, HIF1A, MIR155, TGFB1, MICA

Caption: Multifaceted biological functions of leukemic exosomes. The diagram depicts the central role of leukemic exosomes in modulating six key pathological processes in leukemia: (1) Microenvironment Remodeling through DKK1 expression, IL-8 production, EGFR signaling, and BMP/CCL3 release in stromal cells; (2) Cell Migration and Homing via E-selectin binding and miRNA-mediated targeting; (3) Angiogenesis Promotion through VEGF/VEGFR signaling, miR-92a, miR-135b, Notch/Dll4 signaling, and TGF-β1 pathways; (4) Immune Modulation via PD-1/PD-L1 pathway activation, TGF-β1 and FasL delivery, MICA/B decoy ligands, and T & NK cell suppression; (5) Hypoxia Interaction through HIF-1α regulation, transfer of miR-155, miR-21, miR-210, BCR-ABL, and altered cargo sorting in bone marrow; and (6) Disruption of Normal Hematopoiesis by downregulating retention factors, suppressing HSC function, and modulating CXCR4 & VLA4 signaling. HSC hematopoietic stem cell, NK natural killer
